Ligand: NE58043
Type: synthetic organic

Targets:
1. farnesyl diphosphate synthase [FDPS] (inhibitor, inhibition; pIC50 6.8; human; PMID 18327899)
2. farnesyl diphosphate synthase [FDPS] (inhibitor, inhibition; pIC50 7.5; human; PMID 18327899)
3. farnesyl diphosphate synthase [FDPS] (inhibitor, inhibition; pKi 7.5; human; PMID 18327899)
4. farnesyl diphosphate synthase [FDPS] (inhibitor, inhibition; pKi 8.1; human; PMID 18327899)